Curated chemical-gene interactions, Comparative Toxicogenomics Database
Organism: organism not stated

The compound results in decreased folding of protein:
- TTR (PMID 15469931)

Interactions in context:
- Diethylstilbestrol inhibits the reaction [the compound results in decreased folding of TTR protein] (PMID 15469931)

Compound: Acids (MeSH D000143)
